Sodium L-glutamate hydrate (JAN)
KEGG drug D02280
Also called: Monosodium glutamate (NF); Monosodium L-glutamate monohydrate; Ancoma (TN)

Properties
* Formula: C5H8NO4. Na. H2O
* Exact mass: 187.0457
* Mol weight: 187.13

Efficacy
* Antihyperammonemic, Pharmaceutic aid (perfume)

Classification
* Risk category of Japanese OTC drugs > Third-class OTC drugs > Inorganic and organic chemicals > Glutamic acid

Cross-references
* CAS: 6106-04-3
* PubChem: 7849339
* LigandBox: D02280
* NIKKAJI: J209.293J
